Text mining of the figure suggests these Homo sapiens genes: MAP3K1, RPS2, NGDN, MAP2K4, SERPINB6

Caption: NDR1 plays multiple roles in cell physiology and pathogen defense signaling. NDR1 (NON-RACE SPECIFIC DISEASE RESISTANCE-1) is a plasma membrane localized, GPI-anchored protein that is capable of forming homodimers. NDR1 contains an NGD (Asn-Gly-Asp) motif located in the putative apoplastic-localized region of the protein, which has been shown to be important for maintaining cell wall-plasma membrane adhesion points though either direct (1) or indirect (2) interaction with components of the cell wall. Additional cellular components mediating this connection are as of yet unknown. The role of NDR1 in ETI had been further strengthened through the identification of an interaction between NDR1 and RIN4 (RPM1 INTERACTING PROTEIN 4). RIN4 has been shown to associate with theR-protein, RPS2 (RESISTANCE TO PSEUDOMONAS SYRINGAE2), and it is through RIN4's cleavage by the P. syringae DC3000 effector protein AvrRpt2 and the subsequent recognition of this event by RPS2, that ETI is activated. Recently, NDR1 has been directly linked to the initiationof the MAPK (MITOGEN ACTIVATED PROTEIN KINASE) pathway and PTI (PAMP Triggered Immunity). Although the specific interaction of NDR1 in the upstream components of PTI signaling is unknown (3), NDR1 is required for proper activation of the MAPK signal cascade. ETI, effector triggered immunity; PTI, PAMP triggered immunity.
Paper: The role of NDR1 in pathogen perception and plant defense signaling. Caleb Knepper, et al. Plant Signal Behav. 2011 Aug;6(8):1114-1116. PMC3260705, F1
Pathway figure: NDR1 plays multiple roles in cell physiology and pathogen defense signaling
